A drug

[Properties]
  Formula: C17H16N3O6S2. Na
  Exact mass: 445.0378
  Mol weight: 445.45

[Efficacy]
  Antibacterial, Cell wall biosynthesis inhibitor

[Targets]
  penicillin binding protein

[Pathways of the targets]
  Peptidoglycan biosynthesis (ko00550)

[Class]
  Antibacterial
  DG01710  beta-Lactam antibiotic
  DG01714  Cephalosporin skeleton group
  DG01488  Cephem
  DG01774  First-generation cephalosporin

This drug is Cephapirin sodium (USP).
KEGG drug D00908
Also called: Cefapirin sodium (JAN); Cefadyl (TN)

[Classification]
  Anatomical Therapeutic Chemical (ATC) classification > J ANTIINFECTIVES FOR SYSTEMIC USE > J01 ANTIBACTERIALS FOR SYSTEMIC USE > J01D OTHER BETA-LACTAM ANTIBACTERIALS > J01DB First-generation cephalosporins > J01DB08 Cefapirin
  Drug groups > Antibacterial > DG01710  beta-Lactam antibiotic > DG01714  Cephalosporin skeleton group > DG01488  Cephem > DG00553  cephapirin
  Drug groups > Antibacterial > DG01774  First-generation cephalosporin > DG00553  cephapirin
  Antimicrobials > Antibacterials > Cell wall biosynthesis inhibitor, beta-lactam > First-generation cephalosporin

[Comment]
  Same as: C08101
  ATC code: J01DB08
  Chemical structure group: DG00553

[Cross-references]
  CAS: 24356-60-3
  PubChem: 7847971
  ChEBI: 3545
  LigandBox: D00908
  J-GLOBAL: J16.819J
